The Spider Toxin (STx2) Family (TC 8.B.12)

Transporter Classification Database family. Class 8: Accessory Factors Involved in Transport; subclass 8.B: Ribosomally synthesized protein/peptide toxins/agonists that target channels and carriers. Superfamily: Huwentoxin Superfamily.

Phoneutria nigriventer toxins, PnTx2-5 and PnTx2-6, markedly delay the fast inactivation kinetics of neuronal-type sodium channels, but they have differences in their interactions with the channel (Matavel et al., 2009). PnTx2-6 has an affinity 6 times higher than that of PnTx2-5, and its effects are not reversible within 10-15 min of washing. PnTx2-6 partially (59%) competes with the scorpion alpha-toxin AaHII, but not with the scorpion beta-toxin CssIV, thus suggesting a mode of action similar to that of site 3 toxins. However, PnTx2-6 is not removed by strong depolarizing pulses, as in the known site 3 toxins. Matavel et al., 2009 also established that the cysteines in these poorly helical toxins are in their oxidized form.